probable short-chain dehydrogenase (PA1066)

Organism: Pseudomonas aeruginosa PAO1
Location: Cytoplasmic
General function: metabolic process
Specific function: oxidoreductase activity

Gene Ontology
Function: oxidoreductase activity
Process: metabolic process